7 reactions in ModelSEED biochemistry, ordered through shared intermediates.

1. D-glucose-6-phosphate => Inositol 3-phosphate
  1D-myo-inositol-3-phosphate lyase (isomerizing), rxn05072; EC 5.5.1.4
2. UDP-N-acetylglucosamine + Inositol 3-phosphate <=> UDP + H+ + 1-O-(2-acetamido-2-deoxy-alpha-D-glucopyranosyl)-D-myo-inositol-3-phosphate
  D-inositol-3-phosphate glycosyltransferase, rxn24165; EC 2.4.1.250
3. H2O + 1-O-(2-acetamido-2-deoxy-alpha-D-glucopyranosyl)-D-myo-inositol-3-phosphate => Phosphate + 1-O-[2-(Acetylamino)-2-deoxy-alpha-D-glucopyranosyl]-D-myo-Inositol
  mycothiol glycosyltransferase, rxn21315; dG'0 -5.2 +/- 0.4 kcal/mol (eQuilibrator)
4. H2O + 1-O-[2-(Acetylamino)-2-deoxy-alpha-D-glucopyranosyl]-D-myo-Inositol <=> Acetate + H+ + 1-O-(2-Amino-2-deoxy-alpha-D-glucopyranosyl)-1D-myo-inositol
  1-(2-acetamido-2-deoxy-alpha-D-glucopyranosyl)-1D-myo-inositol acetylhydrolase, rxn16494; EC 3.5.1.103
5. ATP + L-Cysteine + 1-O-(2-Amino-2-deoxy-alpha-D-glucopyranosyl)-1D-myo-inositol => PPi + AMP + 1-O-[2-(L-Cysteinamido)-2-deoxy-alpha-D-glucopyranosyl]-1D-myo-inositol
  L-cysteine:1-O-(2-amino-2-deoxy-alpha-D-glucopyranosyl)-1D-myo-inositol ligase (AMP-forming), rxn16434; EC 6.3.1.13
6. Acetyl-CoA + 1-O-[2-(L-Cysteinamido)-2-deoxy-alpha-D-glucopyranosyl]-1D-myo-inositol <=> CoA + H+ + Mycothiol
  acetyl-CoA:desacetylmycothiol N-acetyltransferase, rxn16464; EC 2.3.1.189; dG'0 -3.9 +/- 0.6 kcal/mol (eQuilibrator)
7. alpha-D-Glucose 6-phosphate => Inositol 3-phosphate
  1D-myo-inositol-3-phosphate lyase (isomerizing), rxn15668; EC 5.5.1.4

The MetaCyc pathway above is mycothiol biosynthesis.
Classes: Reductant Biosynthesis; Cofactor, Prosthetic Group, Electron Carrier, and Vitamin Biosynthesis